Possible Homo sapiens genes, matched automatically to the figure's text: SIL1, SERPINF2

Caption: Visual comparison of api and bap at the structural level: (a) api metabolic network; (b) bap metabolic network; (c) api-bap topology comparison; (d) Glyoxylate & dicarboxylate metabolism pathway connections; (e) Methane metabolism pathway connections.
Paper: MetNet: A two-level approach to reconstructing and comparing metabolic networks. Nicoletta Cocco, et al. PLoS One. 2021;16(2):e0246962. PMC7880445, F5
Pathway figure: Visual comparison of api and bap at the structural level: (a) api metabolic network; (b) bap metabolic network; (c) api-bap topology comparison; (d) Glyoxylate & dicarboxylate metabolism pathway connections; (e) Methane metabolism pathway connections
